EC 6.3.1.2: glutamine synthetase (BRENDA) (part 11 of 15)
Reaction: ATP + L-glutamate + NH3 = ADP + phosphate + L-glutamine

Protein in Clarias batrachus: studied in [Singh 1992, Singh 1990]
Natural substrates and products in Clarias batrachus: ATP + L-Glu + NH4+ -> ? (kinetic regulation of this enzyme may play a significant role in ammonia detoxication and rate of formation of Gln-derived neurotransmitters in fish brain) [Singh 1990]
Substrates and products in Clarias batrachus: ATP + L-Glu + NH4+ -> ADP + phosphate + L-Gln [Singh 1992, Singh 1990]; ATP + L-glutamate + hydroxylamine -> ADP + phosphate + gamma-glutamyl hydroxamate [Singh 1990]
Metals and ions in Clarias batrachus: Co2+ (can partially replace Mn2+ in transferase reaction) [Singh 1992]; Mg2+ (can partially replace Mn2+ in transferase reaction) [Singh 1992]; Mn2+ (required for transferase activity) [Singh 1992]
Activators (+) in Clarias batrachus: alpha-ketoglutarate [Singh 1992]
Inhibitors (-) in Clarias batrachus: Asp [Singh 1992, Singh 1990]; Carbamoyl phosphate [Singh 1992]; L-Glu [Singh 1992, Singh 1990]; L-Ile [Singh 1992]; Leu [Singh 1992, Singh 1990]; AMP [Singh 1990]; Asn [Singh 1990]; ATP [Singh 1990]; Carbamoyl phosphate (non-competitive with respect to L-Glu) [Singh 1990]; L-Lys (no inhibition) [Singh 1990]; L-methionine sulfoximine [Singh 1990]; UMP (competitive with respect to L-Gln) [Singh 1990]
KM in Clarias batrachus: 0.833 mM for ADP [Singh 1990]; 50 mM for L-Glu [Singh 1990]; 62.5 mM for hydroxylamine [Singh 1990]
Source tissue in Clarias batrachus: brain [Singh 1990]

Protein in Sulfolobus acidocaldarius: glnA (Q9HH09) (strain DSM 639, hypothermoacidophilic crenarcheon) [Yin 1998]
Natural substrates and products in Sulfolobus acidocaldarius: ATP + glutamate + NH4+ <=> ADP + phosphate + L-glutamine (central enzyme of nitrogen metabolism) [Yin 1998]
Substrates and products in Sulfolobus acidocaldarius: ATP + glutamate + NH4+ <=> ADP + phosphate + L-glutamine [Yin 1998]
Metals and ions in Sulfolobus acidocaldarius: Mg2+ (required for activity and for stability) [Yin 1998]; Mn2+ (required for activity and for stability) [Yin 1998]
Inhibitors (-) in Sulfolobus acidocaldarius: AMP (slight inhibition of the biosynthetic reaction) [Yin 1998]; glycine (feed-back inhibition, competitive with L-glutamine) [Yin 1998]; L-alanine (feed-back inhibition, competitive with L-glutamine) [Yin 1998]; no effect with L-histidine or L-tryptophane [Yin 1998]
Ki in Sulfolobus acidocaldarius: 0.03 mM for L-alanine (80°C) [Yin 1998]; 0.1 mM for glycine (80°C) [Yin 1998]
KM in Sulfolobus acidocaldarius: 0.15 mM for ADP (80°C) [Yin 1998]; 0.24 mM for Mn2+ (80°C) [Yin 1998]; 1.3 mM for L-glutamine (80°C) [Yin 1998]
Specific activity in Sulfolobus acidocaldarius: 26.8 µmol/min/mg (80°C, purified enzyme) [Yin 1998]
Localisation in Sulfolobus acidocaldarius: cytosol [Yin 1998]
Subunits in Sulfolobus acidocaldarius: dodecamer (12 * 52000, native mass by gel filtration, subunit mass calculated from amino acid sequence) [Yin 1998]
Molecular weight in Sulfolobus acidocaldarius: 50000-55000 Da (SDS-PAGE) [Yin 1998]; 52000 Da (calculated from amino acid sequence) [Yin 1998]; 630000 Da (gel filtration) [Yin 1998]
pH optimum in Sulfolobus acidocaldarius: 7-7.5 [Yin 1998]
Temperature optimum in Sulfolobus acidocaldarius: 90 °C [Yin 1998]
Thermal stability in Sulfolobus acidocaldarius: 78 °C (stable for at least 100 min in the presence of 4 mM Mn2+, 50% loss of activity in the absence of Mn2+ or Mg2+ within 100 min) [Yin 1998]
Stability in Sulfolobus acidocaldarius: Mn2+ or Mg2+ required for stability, Mn2+ more effective than Mg2+ [Yin 1998]

Protein in Enchytraeus japonensis: gs (Q1MXG4) (a highly regenerative oligochaete annelid, gene gs) [Niva 2008]
Natural substrates and products in Enchytraeus japonensis: ATP + L-glutamate + NH3 -> ADP + phosphate + L-glutamine [Niva 2008]
Cofactors in Enchytraeus japonensis: ATP [Niva 2008]
Metals and ions in Enchytraeus japonensis: Mg2+ (binding amino acid residues, overview) [Niva 2008]
Source tissue in Enchytraeus japonensis: brain (in prostomium, aterior end ventral nerve cord) [Niva 2008]; chloragocyte (in the nonblastemal regions of regenerating fragments and in intact worms) [Niva 2008]; epidermal cell (the enzyme persist in the epidermal cells during the formation and elongation of the blastema) [Niva 2008]; epidermis (in the nonblastemal regions of regenerating fragments and in intact worms) [Niva 2008]; epithelium (of buccal and pharyngeal cavities) [Niva 2008]; esophageal appendage [Niva 2008]; gut epithelium (in the nonblastemal regions of regenerating fragments and in intact worms) [Niva 2008]; head [Niva 2008]; gene gs expression is detectable at the cell layer covering a wound [Niva 2008]; nephridium (in the nonblastemal regions of regenerating fragments and in intact worms) [Niva 2008]; oocyte (in the nonblastemal regions of regenerating fragments and in intact worms) [Niva 2008]; pharyngeal pad [Niva 2008]; prostomium [Niva 2008]; spermatid (in the nonblastemal regions of regenerating fragments and in intact worms) [Niva 2008]; stomodeum [Niva 2008]; ventral nerve cord [Niva 2008]
Subunits in Enchytraeus japonensis: x * 40509, sequence calculation [Niva 2008]
Molecular weight in Enchytraeus japonensis: 40509 Da (x * 40509, sequence calculation) [Niva 2008]
Names used in Enchytraeus japonensis: Glutamine synthetase [Niva 2008]

Protein in Pyrococcus sp.: glnA (O08467) [Adul Rahman 1997]
Substrates and products in Pyrococcus sp.: ATP + L-glutamate + hydroxylamine -> ? [Adul Rahman 1997]; in reactions in which Mn2+ is used, GTP, UTP, and CTP havea limited ability to replace ATP (less than 30%), while in reactions in which Mg2+ was used, complete inhibition by these NTPs is observed. Broad NTP specificity of hyperthermophilic archaeon synthetases suggests that enzymes of ancestral life forms can utilize various NTPs besides ATP [Adul Rahman 1997]
KM in Pyrococcus sp.: for hydroxylamine (the Km value of GlnA for hydroxylamine is higher when a high concentration was used (5 to 30mM), 60°C, pH 7.8) [Adul Rahman 1997]; 23.5 mM for L-glutamate (60°C, pH 7.8) [Adul Rahman 1997]; 28 mM for ATP (60°C, pH 7.8) [Adul Rahman 1997]
kcat in Pyrococcus sp.: 12.83 s-1 for hydroxylamine (60°C, pH 7.8) [Adul Rahman 1997]; 36.5 s-1 for L-glutamate (60°C, pH 7.8) [Adul Rahman 1997]; 52.7 s-1 for ATP (60°C, pH 7.8) [Adul Rahman 1997]
kcat/KM in Pyrococcus sp.: for hydroxylamine (the Km value of GlnA for hydroxylamine is higher when a high concentration was used (5 to 30mM), 60°C, pH 7.8) [Adul Rahman 1997]; 1.6 mM-1 s-1 for L-glutamate (60°C, pH 7.8) [Adul Rahman 1997]; 1.9 mM-1 s-1 for ATP (60°C, pH 7.8) [Adul Rahman 1997]
Function in Pyrococcus sp.: physiological function (hyperthermophilic archaea do not utilize glutamine synthetase predominantly for ammonia assimilation (the major pathway for ammonia assimilation is through glutamate dehydrogenase). The enzyme might play some role in ammonia assimilation under ammonia-starvation conditions) [Adul Rahman 1997]
Subunits in Pyrococcus sp.: dodecamer [Adul Rahman 1997]
Molecular weight in Pyrococcus sp.: 637000 Da (gel filtration) [Adul Rahman 1997]
pH optimum in Pyrococcus sp.: 7.8 [Adul Rahman 1997]
pH range in Pyrococcus sp.: 7-8.2 (pH 7.0: about 60% of maximal activity, pH 8.2: about 70% of maximal activity) [Adul Rahman 1997]
Temperature optimum in Pyrococcus sp.: 60 °C [Adul Rahman 1997]
Temperature range in Pyrococcus sp.: 40-70 °C (40°C: about 60% of maximal activity, 70°C: about 40% of maximal activity) [Adul Rahman 1997]
Thermal stability in Pyrococcus sp.: 60 °C (half-life: 98 min) [Adul Rahman 1997]
Cloning in Pyrococcus sp.: expressed in Escherichia coli ME8459 (glnA mutant strain) [Adul Rahman 1997]
Names used in Pyrococcus sp.: GlnA [Adul Rahman 1997]

Protein in Schistosoma japonicum: Glul (Q86EI1) (Chinese mainland strain, Anhui isolate) [Qiu 2012]
Natural substrates and products in Schistosoma japonicum: ATP + L-glutamate + NH3 -> ADP + phosphate + L-glutamine [Qiu 2012]
Cofactors in Schistosoma japonicum: ATP [Qiu 2012]
Metals and ions in Schistosoma japonicum: Mg2+ (required) [Qiu 2012]
Specific activity in Schistosoma japonicum: 3300 µmol/min/mg (purified recombinant enzyme, pH 7.9, 37°C) [Qiu 2012]
Function in Schistosoma japonicum: the enzyme sequence contains a classic beta-grasp domain and a catalytic domain of glutamine synthetase [Qiu 2012]; physiological function (glutamine synthetase catalyzes the synthesis of glutamine, providing nitrogen for the production of purines, pyrimidines, amino acids, and other compounds required in many pivotal cellular events. The enzyme is important in the development of the schistosome) [Qiu 2012]
Expression in Schistosoma japonicum: up-regulated (transcription of SjGS is upregulated in praziquantel-treated worms at 2-, 4-, and 24-h posttreatment) [Qiu 2012]
Source tissue in Schistosoma japonicum: integument (in 28-day adult worms) [Qiu 2012]; schistosomes are maintained in New Zealand rabbits. Quantitative real-time PCR expression analysis of enzyme in worms of different stages, overview [Qiu 2012]; parenchyma (in 28-day adult worms) [Qiu 2012]
Subunits in Schistosoma japonicum: x * 45000, recombinant enzyme, SDS-PAGE, x * 40700, about, sequence calculation [Qiu 2012]
Molecular weight in Schistosoma japonicum: 40700 Da (x * 45000, recombinant enzyme, SDS-PAGE, x * 40700, about, sequence calculation) [Qiu 2012]; 45000 Da (x * 45000, recombinant enzyme, SDS-PAGE, x * 40700, about, sequence calculation) [Qiu 2012]
pH optimum in Schistosoma japonicum: 8 [Qiu 2012]
Temperature optimum in Schistosoma japonicum: 37 °C (assay at) [Qiu 2012]
pH stability in Schistosoma japonicum: 6-9 (purified recombinant enzyme, stable) [Qiu 2012]
Thermal stability in Schistosoma japonicum: 25-40 °C (purified recombinant enzyme, stable) [Qiu 2012]; 50 °C (purified recombinant enzyme, enzyme activity decreases rapidly at 50°C) [Qiu 2012]
Cloning in Schistosoma japonicum: from 21-day schistosomes, DNA and amino acid sequence determination and analysis, sequence comparison, phylogenetic tree, quantitative real-time PCR expression analysis, expression of His-tagged enzyme in Escherichia coli strain BL21 (DE3) [Qiu 2012]
Purification in Schistosoma japonicum: recombinant His-tagged enzyme from Escherichia coli strain BL21(DE3) by affinity chromatography [Qiu 2012]
Names used in Schistosoma japonicum: Glutamine synthetase [Qiu 2012]

Protein in Bos taurus: studied in [Maurizi 1987, Gebhardt 2007]
Substrates and products in Bos taurus: ATP + L-Glu + NH4+ -> ADP + phosphate + L-Gln [Maurizi 1987]; ATP + L-Glu + NH4+ => ADP + phosphate + L-Gln [Gebhardt 2007]
Metals and ions in Bos taurus: Cl- (increases the affinity of the enzyme 2fold to 4fold for Mg2+ or Mn2+) [Maurizi 1987]; Mg2+ (the enzyme has one structural site per subunit for Mn2+ or Mg2+ and a second site per subunit for metal ion-nucleotide complex, both of which must be filled for activity expression) [Maurizi 1987]; Mn2+ (the enzyme has one structural site per subunit for Mn2+ or Mg2+ and a second site per subunit for metal ion-nucleotide complex, both of which must be filled for activity expression) [Maurizi 1987]; Li+ (50 mM LiCl increases activity) [Gebhardt 2007]
Activators (+) in Bos taurus: arsenate (activates gamma-glutamyl transferase reaction) [Maurizi 1987]; L-glutamate (causes conformational changes similar to those produced by Cl-binding) [Maurizi 1987]; beta-catenin [Gebhardt 2007]; dexamethasone (rapid and marked increase in activity) [Gebhardt 2007]; Insulin [Gebhardt 2007]; trijodothyronine (only when cultures are simultaneously treated with growth hormone and dexamethasone) [Gebhardt 2007]
Inhibitors (-) in Bos taurus: glucagon (slightly decreases enzyme activity) [Gebhardt 2007]
Source tissue in Bos taurus: brain [Maurizi 1987]; hepatocyte [Gebhardt 2007]; hepatoma cell [Gebhardt 2007]; liver [Gebhardt 2007]
Post-translational modification in Bos taurus: phosphoprotein [Gebhardt 2007]; ubiquitinylation [Gebhardt 2007]
Names used in Bos taurus: Glutamine synthetase [Gebhardt 2007]

Protein in Sus scrofa: studied in [Rowe 1985, Meister 1985]; GLUL (P46410) [Poyck 2008]
Natural substrates and products in Sus scrofa: ATP + L-glutamate + NH3 -> ADP + phosphate + L-glutamine (glutamine synthetase catalyzes the ATP-dependent conversion of ammonia and glutamate to glutamine in the pericentral zone) [Poyck 2008]
Substrates and products in Sus scrofa: ATP + L-Glu + NH4+ -> ADP + phosphate + L-Gln [Rowe 1985, Meister 1985]; Gln + hydroxylamine + ADP -> gamma-Glutamylhydroxamate + NH4+ + ? [Meister 1985]; ATP + L-glutamate + NH3 -> ADP + phosphate + L-glutamine [Poyck 2008]
Cofactors in Sus scrofa: ATP [Poyck 2008]
Metals and ions in Sus scrofa: Mg2+ (required) [Rowe 1985]; Mg2+ [Meister 1985, Poyck 2008]
Inhibitors (-) in Sus scrofa: ADP [Rowe 1985]; D-Methionine sulfone [Rowe 1985]; GDP [Rowe 1985]; L-methionine sulfone [Rowe 1985]; L-methionine sulfoximine [Rowe 1985, Meister 1985]
Specific activity in Sus scrofa: 1 µmol/min/mg [Rowe 1985]
Source tissue in Sus scrofa: brain [Rowe 1985, Meister 1985]; heart [Rowe 1985]; hepatocyte (glutamine synthetase protein is preferentially expressed in hepatocytes adjacent to oxygen-supplying capillaries and in previously CPS-positive hepatocytes. No shift towards a periportal or pericentral phenotype, overview) [Poyck 2008]; liver (dynamic expression pattern of the enzyme in hepatocytes of different zones of the liver lobule, overview) [Poyck 2008]; mechanism underlying metabolic zonation, overview [Poyck 2008]
Names used in Sus scrofa: Glutamine synthetase [Poyck 2008]

Protein in Salmonella enterica subsp. enterica serovar Typhimurium: studied in [Liaw 1995, Liaw 1994, Liaw 1993, Berlett 1996]; glnA (P0A1P6) [Berlicki 2008]
Reaction and mechanism in Salmonella enterica subsp. enterica serovar Typhimurium: ATP + L-glutamate + NH3 = ADP + phosphate + L-glutamine (reaction mechanism) [Berlicki 2008]
Natural substrates and products in Salmonella enterica subsp. enterica serovar Typhimurium: ATP + L-Glu + NH4+ -> ? (first step at which nitrogen is brought into cellular metabolism, the product Glu, a source of nitrogen in the biosynthesis of many other metabolites) [Liaw 1995]; ATP + L-glutamate + NH3 -> ADP + phosphate + L-glutamine [Berlicki 2008]
Substrates and products in Salmonella enterica subsp. enterica serovar Typhimurium: ATP + L-Glu + NH4+ -> ADP + phosphate + L-Gln [Liaw 1995, Liaw 1994, Liaw 1993, Berlett 1996]; ATP + L-glutamate + NH3 -> ADP + phosphate + L-glutamine (a two-step reaction with phosphorylation of L-glutamate by ATP to give gamma-glutamyl phosphate followed by addition of ammonia and release of phosphate resulting in L-glutamine, phosphate and ADP) [Berlicki 2008]; structure-activity relationship, overview [Berlicki 2008]
Cofactors in Salmonella enterica subsp. enterica serovar Typhimurium: ATP [Berlicki 2008]
Metals and ions in Salmonella enterica subsp. enterica serovar Typhimurium: Mg2+ [Berlicki 2008]
Inhibitors (-) in Salmonella enterica subsp. enterica serovar Typhimurium: Ala [Liaw 1993]; Gly [Liaw 1993]; Ser [Liaw 1993]; 5-oxolysine [Berlicki 2008]; structure-activity relationships and inhibitor design, overview [Berlicki 2008]
Ki in Salmonella enterica subsp. enterica serovar Typhimurium: 0.04 mM for 5-oxolysine [Berlicki 2008]
Subunits in Salmonella enterica subsp. enterica serovar Typhimurium: dodecamer [Berlicki 2008]
Crystal structure in Salmonella enterica subsp. enterica serovar Typhimurium: X-ray crystallography of a binding site on the enzyme for monovalent cations, Tl+ and Cs+, which is probably the binding site for the substrate ammonium [Liaw 1995]; structural model for the reaction mechanism of glutamine synthetase, based on five crystal structures of enzyme-substrate complexes [Liaw 1994]; four crystal structures of glutamine synthetase, complexed with the substrate Glu and with each of the three feddback inhibitors, Gly, Ala, and Ser [Liaw 1993]
Names used in Salmonella enterica subsp. enterica serovar Typhimurium: Glutamine synthetase [Berlicki 2008]

Protein in Vigna radiata: studied in [Berlicki 2008]
Reaction and mechanism in Vigna radiata: ATP + L-glutamate + NH3 = ADP + phosphate + L-glutamine (reaction mechanism) [Berlicki 2008]
Natural substrates and products in Vigna radiata: ATP + L-glutamate + NH3 -> ADP + phosphate + L-glutamine [Berlicki 2008]
Substrates and products in Vigna radiata: ATP + L-glutamate + NH3 -> ADP + phosphate + L-glutamine (a two-step reaction with phosphorylation of L-glutamate by ATP to give gamma-glutamyl phosphate followed by addition of ammonia and release of phosphate resulting in L-glutamine, phosphate and ADP) [Berlicki 2008]; structure-activity relationship, overview [Berlicki 2008]
Cofactors in Vigna radiata: ATP [Berlicki 2008]
Metals and ions in Vigna radiata: Mg2+ [Berlicki 2008]
Inhibitors (-) in Vigna radiata: (1R,3R)-1-amino-3-(hydroxy(methyl)phosphoryl)cyclohexanecarboxylic acid [Berlicki 2008]; (1R,3R)-1-amino-3-(hydroxy(methyl)phosphoryl)cyclopentanecarboxylic acid (racemic mixture) [Berlicki 2008]; 3-amino-5-[hydroxy(methyl)phosphoryl]tetrahydrofuran-3-carboxylic acid [Berlicki 2008]; 4-phosphonohomoserine [Berlicki 2008]; 4-phosphononorvaline [Berlicki 2008]; structure-activity relationships and inhibitor design, overview [Berlicki 2008]; Phosphinothricin (isolated from Streptomyces viridochromogenes) [Berlicki 2008]
Ki in Vigna radiata: 0.00000047 mM for (1R,3R)-1-amino-3-(hydroxy(methyl)phosphoryl)cyclopentanecarboxylic acid [Berlicki 2008]; 0.0000008 mM for 4-phosphonohomoserine [Berlicki 2008]; 0.000005 mM for 3-amino-5-[hydroxy(methyl)phosphoryl]tetrahydrofuran-3-carboxylic acid [Berlicki 2008]; 0.00031 mM for (1R,3R)-1-amino-3-(hydroxy(methyl)phosphoryl)cyclohexanecarboxylic acid [Berlicki 2008]; 0.14 mM for 4-phosphononorvaline [Berlicki 2008]
Subunits in Vigna radiata: decamer [Berlicki 2008]
Names used in Vigna radiata: Glutamine synthetase [Berlicki 2008]

Protein in Mycobacterium tuberculosis H37Rv: glnA1 (P9WN39) [Harth 1997, Gill 2002, Mehta 2004, Krajewski 2005, Berlicki 2008, Nilsson 2009]; glnA1 (P9WN39) (gene glnA1) [Nordqvist 2008]; four highly homolgous GSI protein sequences GlnA1, encoded by gene Rv2220, GlnA2, GlnA3, and GlnA4 [Harper 2008]; glnA1 (P9WN39) (gene glnA1 or gene Rv2220 encoding isozyme GlnA1) [Harth 2005]; glnA1 (P9WN39) (glnA1 (P9WN39): gene glnA2; glnA1 (P9WN39): gene glnA1) [Hotter 2008]
Natural substrates and products in Mycobacterium tuberculosis H37Rv: ATP + glutamate + NH4+ -> ADP + phosphate + L-glutamine (central enzyme of nitrogen metabolism, postulated to be necessary for the synthesis of the cell wall component poly(L-glutamine-L-glutamate)) [Gill 2002]; ATP + L-glutamate + NH3 -> ADP + phosphate + L-glutamine (glnA1 is essential for Mycobacterium tuberculosis virulence) [Nordqvist 2008]; ATP + L-glutamate + NH3 -> ADP + phosphate + L-glutamine (only GlnA1 appears to be the functional enzyme involved in nitrogen metabolism in vivo in the organism, the enzyme is involved in the regulation of nitrogen metabolism and nitrogen fixation via the incorporation of ammonia the glutamine synthetase/glutamate synthase, GS/GOGAT, pathway, overview. GlnA1 is associated with virulence and pathogenicity in Mycobacterium tuberculosis) [Harper 2008]; ATP + L-glutamate + NH3 -> ADP + phosphate + L-glutamine [Berlicki 2008, Hotter 2008]; 2 ATP + 2 L-glutamate + 2 NH3 -> 2 ADP + 2 phosphate + D-glutamine + D-isoglutamine (GlnA2 catalyses the synthesis of D-glutamine and D-isoglutamine and is essential for bacterial growth) [Harth 2005]; ATP + L-glutamate + NH3 -> ADP + phosphate + L-glutamine (GlnA1 catalyses the synthesis of L-glutamine and is nonessential for bacterial growth) [Harth 2005]; glutamine synthetase is involved in nitrogen metabolism, and four enzymes are regulating glutamine synthetase activity and/or nitrogen and glutamate metabolism: adenylyl transferase, i.e. GlnE, gamma-glutamylcysteine synthase, i.e. GshA, UDP-N-acetylmuramoylalanine-D-glutamate ligase, i.e. MurD, and glutamate racemase, i.e. MurI [Harth 2005]
Substrates and products in Mycobacterium tuberculosis H37Rv: ATP + L-Glu + NH4+ -> ADP + phosphate + L-Gln [Harth 1997]; ATP + glutamate + NH4+ -> ADP + phosphate + L-glutamine [Gill 2002, Nilsson 2009]; ATP + L-glutamate + NH3 -> ADP + phosphate + L-glutamine (amino acid binding site and structure, overview) [Nordqvist 2008]; ATP + L-glutamate + NH3 -> ADP + phosphate + L-glutamine [Harper 2008]; ATP + L-glutamate + NH3 -> ADP + phosphate + L-glutamine (a two-step reaction with phosphorylation of L-glutamate by ATP to give gamma-glutamyl phosphate followed by addition of ammonia and release of phosphate resulting in L-glutamine, phopshate and ADP) [Berlicki 2008]; structure-activity relationship, overview [Berlicki 2008]; 2 ATP + 2 L-glutamate + 2 NH3 -> 2 ADP + 2 phosphate + D-glutamine + D-isoglutamine (GlnA2 catalyses the synthesis of D-glutamine and D-isoglutamine) [Harth 2005]; ATP + L-glutamate + NH3 -> ADP + phosphate + L-glutamine (GlnA1 catalyses the synthesis of L-glutamine) [Harth 2005]

Protein in Rhodobacter capsulatus: studied in [Caballero 1985]
Substrates and products in Rhodobacter capsulatus: ATP + L-Glu + NH4+ -> ADP + phosphate + L-Gln [Caballero 1985]; Gln + hydroxylamine + ADP -> gamma-Glutamylhydroxamate + NH4+ + ? [Caballero 1985]
Inhibitors (-) in Rhodobacter capsulatus: Ala (strong inhibition of transferase activity) [Caballero 1985]; Asp (inhibition of biosynthetic and transferase activity) [Caballero 1985]; Gly (inhibition of biosynthetic and transferase activity) [Caballero 1985]; Ser (inhibition of biosynthetic and transferase activity) [Caballero 1985]; Val (inhibition of biosynthetic and transferase activity) [Caballero 1985]
KM in Rhodobacter capsulatus: 0.01 mM for ADP (transferase activity) [Caballero 1985]; 6 mM for hydroxylamine (transferase activity) [Caballero 1985]; 12 mM for L-Gln (transferase activity) [Caballero 1985]
kcat in Rhodobacter capsulatus: turnover number 4200, biosynthetic activity. 102000, transferase activity [Caballero 1985]
Specific activity in Rhodobacter capsulatus: 153 µmol/min/mg (gamma-glutamyl transferase assay) [Caballero 1985]
Subunits in Rhodobacter capsulatus: dodecamer (12 * 55000, the enzyme exhibits different aggregation states with detectable oligomers of 1, 2, 3, 4, 6, 8, 10, and 12 subunits, SDS-PAGE) [Caballero 1985]
Molecular weight in Rhodobacter capsulatus: 55000 Da (12 * 55000, the enzyme exhibits different aggregation states with detectable oligomers of 1, 2, 3, 4, 6, 8, 10, and 12 subunits, SDS-PAGE) [Caballero 1985]; 660000-670000 Da (disc gel electrophoresis, pore gradient electrophoresis, sucrose density gradient centrifugation) [Caballero 1985]
pH optimum in Rhodobacter capsulatus: 6.5 (adenylylated form, n:9, transferase activity) [Caballero 1985]; 7 (intermediate form, n:6, transferase activity) [Caballero 1985]; 7.5 (deadenylylated form, transferase activity) [Caballero 1985]

Protein in Mycolicibacterium smegmatis: studied in [Harth 1997, Kimura 1989, Gupta 2008, Harper 2010]
Natural substrates and products in Mycolicibacterium smegmatis: ATP + L-glutamate + NH3 -> ADP + phosphate + L-glutamine [Gupta 2008]; the enzyme acts as an acetyl-CoA independent acetyltransferase mediating the transfer of acetyl group(s) from polyphenolic acetates to certain functional proteins in mammalian cells, e.g. protein acetylation by a model acetoxy drug 7, 8-diacetoxy-4-methylcoumarin, or acetylation and inhibition of glutathione transferase using polyphenolic actetate, substrate specificity, overview. The TAase activity of MTAase is independent of the catalytic activity of the glutamine synthetase [Gupta 2008]
Substrates and products in Mycolicibacterium smegmatis: ATP + L-Glu + NH4+ -> ADP + phosphate + L-Gln [Harth 1997, Kimura 1989]
Cofactors in Mycolicibacterium smegmatis: ATP [Gupta 2008]
Metals and ions in Mycolicibacterium smegmatis: Mg2+ [Gupta 2008]
Inhibitors (-) in Mycolicibacterium smegmatis: L-methionine sulfoximine (no inhibition of the acetyltransferase activity) [Gupta 2008]
Function in Mycolicibacterium smegmatis: metabolism (upon exposure to nitrogen limitation,GS activity increases significantly within 0.5 hrs and continues to increase significantly after 1 hr of nitrogen starvation to reach a final activity at 4 hrs that is approximately 2.5 fold greater than at zero hours. When an ammonium pulse is applied, GS activity decreases significantly within 1 hr of exposure to nitrogen excess) [Harper 2010]
Expression in Mycolicibacterium smegmatis: up-regulated (significant up-regulation of glnA1 gene transcription is observed within 0.5 hrs exposure to nitrogen starvation and continues to increase significantly thereafter) [Harper 2010]
Subunits in Mycolicibacterium smegmatis: x * 58000, SDS-PAGE [Gupta 2008]
Molecular weight in Mycolicibacterium smegmatis: 58000 Da (x * 58000, SDS-PAGE) [Gupta 2008]
Thermal stability in Mycolicibacterium smegmatis: 60 °C (1 h, 60% loss of activity) [Kimura 1989]; 65 °C (1 h, complete loss of activity) [Kimura 1989]
Cloning in Mycolicibacterium smegmatis: expression in Escherichia coli [Gupta 2008]
Purification in Mycolicibacterium smegmatis: recombinant enzyme from Escherichia coli by nickel affinity chromatography, native enzyme 24.2fold to homogeneity by hydrophobic interaction chromatography followed by two different steps of anion exchange chromatography [Gupta 2008]
Names used in Mycolicibacterium smegmatis: Glutamine synthetase [Gupta 2008]; protein transacetylase [Gupta 2008]; TAase [Gupta 2008]; GlnA1 [Harper 2010]

References:
[Maurizi 1987] Maurizi, M.R.; Pinkofsky, H.B.; Ginsburg, A. ADP, chloride ion, and metal ion binding to bovine brain glutamine synthetase (1987), Biochemistry, 26, 5023-5031.
[Rowe 1985] Rowe, W.B. Glutamine synthetase from muscle (1985), Methods Enzymol., 113, 199-212.
[Meister 1985] Meister, A. Glutamine synthetase from mammalian tissues (1985), Methods Enzymol., 113, 185-199.
[Caballero 1985] Caballero, F.J.; Cejudo, F.J.; Florencio, F.J.; Cardenas, J.; Castillo, F. Molecular and regulatory properties of glutamine synthetase from the phototrophic bacterium Rhodopseudomonas capsulata E1F1 (1985), J. Bacteriol., 162, 804-809.
[Liaw 1995] Liaw, S.H.; Kuo, I.; Eisenberg, D. Discovery of the ammonium substrate site on glutamine synthetase, a third cation binding site (1995), Protein Sci., 4, 2358-2365.
[Liaw 1994] Liaw, S.H.; Eisenberg, D. Structural model for the reaction mechanism of glutamine synthetase, based on five crystal structures of enzyme-substrate complexes (1994), Biochemistry, 33, 675-681.
[Harth 1997] Harth, G.; Horwitz, M.A. Expression and efficient export of enzymatically active Mycobacterium tuberculosis glutamine synthetase in Mycobacterium smegmatis and evidence that the information for export is contained within the protein (1997), J. Biol. Chem., 272, 22728-22735.
[Liaw 1993] Liaw, S.H.; Pan, C.; Eisenberg, D. Feedback inhibition of fully unadenylylated glutamine synthetase from Salmonella typhimurium by glycine, alanine, and serine (1993), Proc. Natl. Acad. Sci. USA, 90, 4996-5000.
[Berlett 1996] Berlett, B.S.; Levine, R.L.; Stadtman, E.R. Comparison of the effects of ozone on the modification of amino acid residues in glutamine synthetase and bovine serum albumin (1996), J. Biol. Chem., 271, 4177-4182.
[Singh 1992] Singh, R.A.; Singh, S.N. In vitro effects of divalent metal ions and metabolic modulators on purified glutamine synthetase from brain of teleostean fish (1992), Arch. Int. Physiol. Biochim. Biophys., 100, 203-205.
[Singh 1990] Singh, R.A.; Singh, S.N. Kinetic characterization and regulation of purified glutamine synthetase from brain of Clarias batrachus (1990), Arch. Int. Physiol. Biochim., 98, 95-101.
[Kimura 1989] Kimura, K.; Suzuki, H.; Nakano, Y. Physical and chemical characterization of glutamine synthetase purified from Mycobacterium phlei (1989), J. Biochem., 105, 648-652.
[Gill 2002] Gill, H.S.; Pfluegl, G.M.; Eisenberg, D. Multicopy crystallographic refinement of a relaxed glutamine synthetase from Mycobacterium tuberculosis highlights flexible loops in the enzymatic mechanism and its regulation (2002), Biochemistry, 41, 9863-9872.
[Yin 1998] Yin, Z.; Purschke, W.G.; Schafer, G.; Schmidt, C.L. The glutamine synthetase from the hyperthermoacidophilic crenarcheon Sulfolobus acidocaldarius: isolation, characterization and sequencing of the gene (1998), Biol. Chem., 379, 1349-1354.
[Mehta 2004] Mehta, R.; Pearson, J.T.; Mahajan, S.; Nath, A.; Hickey, M.J.; Sherman, D.R.; Atkins, W.M. Adenylylation and catalytic properties of Mycobacterium tuberculosis glutamine synthetase expressed in Escherichia coli versus Mycobacteria (2004), J. Biol. Chem., 279, 22477-22482.
[Krajewski 2005] Krajewski, W.W.; Jones, T.A.; Mowbray, S.L. Structure of Mycobacterium tuberculosis glutamine synthetase in complex with a transition-state mimic provides functional insights (2005), Proc. Natl. Acad. Sci. USA, 102, 10499-10504.
[Gebhardt 2007] Gebhardt, R.; Baldysiak-Figiel, A.; Kruegel, V.; Ueberham, E.; Gaunitz, F. Hepatocellular expression of glutamine synthetase: an indicator of morphogen actions as master regulators of zonation in adult liver (2007), Prog. Histochem. Cytochem., 41, 201-266.
[Nordqvist 2008] Nordqvist, A.; Nilsson, M.T.; Roettger, S.; Odell, L.R.; Krajewski, W.W.; Evalena Andersson, C.; Larhed, M.; Mowbray, S.L.; Karlen, A. Evaluation of the amino acid binding site of Mycobacterium tuberculosis glutamine synthetase for drug discovery (2008), Bioorg. Med. Chem., 16, 5501-5513.
[Poyck 2008] Poyck, P.P.; Hoekstra, R.; Vermeulen, J.L.; van Wijk, A.C.; Chamuleau, R.A.; Hakvoort, T.B.; van Gulik, T.M.; Lamers, W.H. Expression of glutamine synthetase and carbamoylphosphate synthetase I in a bioartificial liver: markers for the development of zonation in vitro (2008), Cells Tissues Organs, 188, 259-269.
[Niva 2008] Niva, C.C.; Lee, J.M.; Myohara, M. Glutamine synthetase gene expression during the regeneration of the annelid Enchytraeus japonensis (2008), Dev. Genes Evol., 218, 39-46.
[Harper 2008] Harper, C.; Hayward, D.; Wiid, I.; van Helden, P. Regulation of nitrogen metabolism in Mycobacterium tuberculosis: a comparison with mechanisms in Corynebacterium glutamicum and Streptomyces coelicolor (2008), IUBMB Life, 60, 643-650.
[Gupta 2008] Gupta, G.; Baghel, A.S.; Bansal, S.; Tyagi, T.K.; Kumari, R.; Saini, N.K.; Ponnan, P.; Kumar, A.; Bose, M.; Saluja, D.; Patkar, S.A.; Parmar, V.S.; Raj, H.G. Establishment of glutamine synthetase of Mycobacterium smegmatis as a protein acetyltransferase utilizing polyphenolic acetates as the acetyl group donors (2008), J. Biochem., 144, 709-715.
[Berlicki 2008] Berlicki, L. Inhibitors of glutamine synthetase and their potential application in medicine (2008), Mini Rev. Med. Chem., 8, 869-878.
[Harth 2005] Harth, G.; a-Gali, S.M.; Tullius, M.V.; Horwitz, M.A. All four Mycobacterium tuberculosis glnA genes encode glutamine synthetase activities but only GlnA1 is abundantly expressed and essential for bacterial homeostasis (2005), Mol. Microbiol., 58, 1157-1172.
[Hotter 2008] Hotter, G.S.; Mouat, P.; Collins, D.M. Independent transcription of glutamine synthetase (glnA2) and glutamine synthetase adenylyltransferase (glnE) in Mycobacterium bovis and Mycobacterium tuberculosis (2008), Tuberculosis, 88, 382-389.
[Nilsson 2009] Nilsson, M.T.; Krajewski, W.W.; Yellagunda, S.; Prabhumurthy, S.; Chamarahally, G.N.; Siddamadappa, C.; Srinivasa, B.R.; Yahiaoui, S.; Larhed, M.; Karlen, A.; Jones, T.A.; Mowbray, S.L. Structural basis for the inhibition of Mycobacterium tuberculosis glutamine synthetase by novel ATP-competitive inhibitors (2009), J. Mol. Biol., 393, 504-513.
[Harper 2010] Harper, C.J.; Hayward, D.; Kidd, M.; Wiid, I.; van Helden, P. Glutamate dehydrogenase and glutamine synthetase are regulated in response to nitrogen availability in Myocbacterium smegmatis (2010), BMC Microbiol., 10, 138.
[Adul Rahman 1997] Adul Rahman, R.N.; Jongsareejit, B.; Fujiwara, S.; Imanaka, T. Characterization of recombinant glutamine synthetase from the hyperthermophilic archaeon Pyrococcus sp. strain KOD1 (1997), Appl. Environ. Microbiol., 63, 2472-2476.
[Qiu 2012] Qiu, C.; Hong, Y.; Cao, Y.; Wang, F.; Fu, Z.; Shi, Y.; Wei, M.; Liu, S.; Lin, J. Molecular cloning and characterization of glutamine synthetase, a tegumental protein from Schistosoma japonicum (2012), Parasitol. Res., 111, 2367-2376.